Enzyme: GTP cyclohydrolase IV
EC 3.5.4.39
Class: Hydrolases > Acting on carbon-nitrogen bonds, other than peptide bonds > In cyclic amidines
Systematic name: GTP 7,8-8,9-dihydrolase (cyclizing, formate-releasing, diphosphate-releasing)
Also called: MptA; GTP cyclohydrolase MptA

## Reaction
- GTP + H2O = 7,8-dihydroneopterin 2',3'-cyclic phosphate + formate + diphosphate

## Reactions in KEGG
- GTP + H2O <=> 7,8-Dihydroneopterin 2',3'-cyclic phosphate + Formate + Diphosphate (R10348)

## Substrates
- GTP; H2O

## Products
- 7,8-dihydroneopterin 2',3'-cyclic phosphate; formate; diphosphate

## Pathways
- Folate biosynthesis (map00790)
- Metabolic pathways (map01100)

## Comment
- Requires Fe2+. A zinc protein. The enzyme is involved in methanopterin biosynthesis in methanogenic archaea. cf. GTP cyclohydrolase I (EC 3.5.4.16), GTP cyclohydrolase II (EC 3.5.4.25) and GTP cyclohydrolase IIa (EC 3.5.4.29).

## Orthologs
- GTP cyclohydrolase IV (mptA, K17488)

## History
- EC 3.5.4.39 created 2013

## References
- Grochowski LL et al. Characterization of an Fe(2+)-dependent archaeal-specific GTP cyclohydrolase, MptA, from Methanocaldococcus jannaschii. Biochemistry 46:6658-67 (2007) PMID:17497938
